MNXR122968: 4-nitroso-2,6-dinitrotoluene nitrosoreductase

Reaction: 4-nitroso-2,6-dinitrotoluene + H(+) + NADPH = 4-hydroxylamino-2,6-dinitrotoluene + NADP(+)
Mass and charge balanced.

The same reaction in each source database:
- MetaCyc RXN-9747 (4-nitroso-2,6-dinitrotoluene nitrosoreductase): 4-hydroxylamino-2,6-dinitrotoluene + NADP+ <= 4-nitroso-2,6-dinitrotoluene + NADPH + H+
